Bromosuccinimide
Homo sapiens, Comparative Toxicogenomics Database, MeSH D001974

Bromosuccinimide affects the oxidation of protein:
- SLC5A1 (PMID 17983207)
